Regulon: serC regulon
Organism: Xanthobacter autotrophicus Py2
Source: RegPrecise 3
Regulator type: RNA regulatory element
Size: 2 genes in 1 operons
Method: comparative genomics reconstruction; positions are relative to the first gene's start codon
Biological process: Serine biosynthesis
Regulator family: RF00517
Regulog: serC - Rhizobiales

Regulated operons:
- serC-serA. Element: TCCGTGGGACACCTC... at -53 (score 62.1). Genes: serC (Xaut_1203): Phosphoserine aminotransferase (EC 2.6.1.52); serA (Xaut_1202): D-3-phosphoglycerate dehydrogenase (EC 1.1.1.95).
